Caption: Trigeminal nociceptive sensory transduction involves a precise signaling cascade. When noxious mechanical stimulation is applied to the tissue, it activates a generator potential in the peripheral terminal of trigeminal ganglion (TG) neurons. This depolarization subsequently opens Nav and Kv channels, thereby generating action potentials. These action potentials are conducted through primary afferent TG neurons to the central terminal in nociceptive neurons within the spinal trigeminal subnucleus caudalis (SpVc). Here, presynaptic Cav channels open, leading to the release of neurotransmitters into the synaptic cleft. These neurotransmitters then bind to postsynaptic ionotropic glutamate receptors, activating excitatory postsynaptic potentials (EPSPs). If the EPSP amplitude surpasses the action potential threshold, a barrage of action potentials is conducted to higher centers in the pain pathway, resulting in pain perception.Cav: voltage-gated calcium channel; EPSP: excitatory postsynaptic potential; Kv: voltage-gated potassium channel; Nav: voltage-gated sodium channel; SpVc: spinal trigeminal nucleus caudalis; TG: trigeminal ganglion
Paper: Beyond sodium channel blockade: Flavonoid as alternative local anesthetic candidates of lidocaine. Mamoru Takeda, et al. Mol Pain. 2026;22(NA). PMC12812192, F1
Pathway figure: Trigeminal nociceptive sensory transduction involves a precise signaling cascade
